OptFlux repository model iTO977: Ubiquinone and other terpenoid-quinone biosynthesis
Organism: Saccharomyces cerevisiae S288C
1 reaction and 7 genes.

reaction | equation | compartment | EC | gene rule | PMID
Protein required for ubiquinone (Coenzyme Q) biosynthesis | 2-nonaprenyl-3-methyl-6-methoxy-1,4-benzoquinone + O2_O2 -> 3-demethylubiquinone-9_C53H80O4 | mitochondrion | - | (((((COQ4 [YDR204W] and COQ8 [YGL119W]) and COQ9 [YLR201C]) and COQ6 [YGR255C]) and COQ5 [YML110C]) and COQ3 [YOL096C]) and CAT5 [YOR125C] | -

Genes: COQ4, COQ8, COQ9, COQ6, COQ5, COQ3, CAT5